MYL5 (myosin, light chain 5, regulatory)
Signalling relations curated in SPIKE. Organism: Homo sapiens.

Member of: RLC (muscle) (family); RLC (nonmuscle) (family)